MNXR173023: Arachidonate 12-lipoxygenase

Reaction: (5Z,8Z,11Z,14Z)-eicosatetraenoate (MNXM1107770) + O2 (MNXM735438) = (12S)-hydroperoxy-(5Z,8Z,10E,14Z)-eicosatetraenoate (MNXM1368929)
Mass and charge balanced.
Compounds:
- (5Z,8Z,11Z,14Z)-eicosatetraenoate (MNXM1107770; chebi:32395), C20H31O2, charge -1, SMILES CCCCC/C=C\C/C=C\C/C=C\C/C=C\CCCC(=O)[O-]
- O2 (MNXM735438; chebi:15379), O2, charge 0, SMILES O=O
- (12S)-hydroperoxy-(5Z,8Z,10E,14Z)-eicosatetraenoate (MNXM1368929; chebi:57444), C20H31O4, charge -1, SMILES CCCCC/C=C\C[C@@H](/C=C/C=C\C/C=C\CCCC(=O)[O-])OO
EC numbers: 1.13.11.31 (arachidonate 12-lipoxygenase)

The same reaction in each source database:
- BiGG ALOX12 (Arachidonate 12-lipoxygenase): 12-Hydroperoxyeicosa-5,8,10,14-tetraenoate = O2 O2 + Arachidonic acid
- BiGG HMR_1030 (Arachidonate:Oxygen 12-Oxidoreductase): 12-Hydroperoxyeicosa-5,8,10,14-tetraenoate = O2 O2 + Arachidonic acid
- BiGG HMR_1033 (Arachidonate:Oxygen 12-Oxidoreductase): 12-Hydroperoxyeicosa-5,8,10,14-tetraenoate = O2 O2 + Arachidonic acid
- KEGG R01596 (arachidonate:oxygen 12-oxidoreductase): Arachidonate + Oxygen <=> 12(S)-HPETE
- MetaCyc ARACHIDONATE-12-LIPOXYGENASE-RXN: arachidonate + dioxygen => (12S)-HpETE
- Rhea 10428: (5Z,8Z,11Z,14Z)-eicosatetraenoate + O2 = (12S)-hydroperoxy-(5Z,8Z,10E,14Z)-eicosatetraenoate
- SABIO-RK 1745: O2 + Arachidonate = 12-HPETE
- ModelSEED rxn01167 (arachidonate:oxygen 12-oxidoreductase; 12-lipoxygenase; 12S-lipoxygenase; 12delta-lipoxygenase; C-12 lipoxygenase; LTA4 synthase; R01596; arachidonate 12-lipoxygenase; delta12-lipoxygenase; leukotriene A4 synthase): O2 + Arachidonate = 12(S)-HPETE
- VMH ALOX12: O2 + arachidonate => 12-Hydroperoxyeicosa-5,8,10,14-tetraenoate
- VMH HMR_1030: arachidonate + O2 => 12-Hydroperoxyeicosa-5,8,10,14-tetraenoate
- VMH HMR_1033: O2 + arachidonate => 12-Hydroperoxyeicosa-5,8,10,14-tetraenoate
- VMH HMR_1034: O2 + arachidonate => 12-Hydroperoxyeicosa-5,8,10,14-tetraenoate
